Curated chemical-gene interactions, Comparative Toxicogenomics Database
Organism: Homo sapiens

The compound results in increased expression of mRNA:
- ABCB1, CYP3A4 (PMID 21141967)

Interactions in context:
- the compound binds to and results in increased activity of NR1I2 protein (PMID 21141967)

Compound: 24-norcholan-2,3,24-tryl-2,3,23-sulfuric acid (MeSH C562251)
